Pathway figure: CXCL12 Induces Connective Tissue Growth Factor Expression in Human Lung Fibroblasts through the Rac1/ERK, JNK, and AP-1 Pathways
Paper: CXCL12 Induces Connective Tissue Growth Factor Expression in Human Lung Fibroblasts through the Rac1/ERK, JNK, and AP-1 Pathways. Chien-Huang Lin, et al. PLoS One. 2014;9(8):e104746. PMC4133236, F12
Candidate Homo sapiens genes, from OCR of the figure and alias matching: CXCL12, CXCR4, RAC1
Candidate Mus musculus genes, from OCR of the figure and alias matching: Cxcl12, Cxcr4, Rac1

Caption: CXCL12 acts on CXCR4 to activate the Rac/extracellular signal-regulated kinase (ERK) and c-Jun N-terminal kinase (JNK) signaling pathways, which in turn initiates activator protein-1 (AP-1) activation, and ultimately causes CTGF expression. Moreover, CTGF mediates CXCL12-induced α-smooth muscle actin (α-SMA) expression in human lung fibroblasts.
